Relations of Homo sapiens STAB2 in Comparative Toxicogenomics Database, through Pathway Commons

STAB2 is affected by 2-palmitoylglycerol [PMID 37199045]; 4,4'-sulfonyldiphenol [PMID 31601247]; Aflatoxin B2 alpha [PMID 30157460]; N(alpha)-methyl-L-tryptophan [PMID 22595364, 31054353]; Resveratrol [PMID 23557933]; aflatoxin B1 [PMID 30157460]; aristolochic acid A [PMID 33212167]; benzo[a]pyrene [PMID 27901495]; dioxygen [PMID 26516004]; hydralazine [PMID 17183730]; titanium dioxide [PMID 19695317]; triclosan [PMID 30510588]; valproic acid [PMID 17183730].